MNXR122491: reaction in the MetaNetX namespace

Reaction: H(+) (MNXM1) + dihydrogeranylgeranyl bacteriopheophytin (MNXM726830) + NADPH (MNXM738702) = NADP(+) (MNXM5) + tetrahydrogeranylgeranyl bacteriopheophytin (MNXM727935)
Mass and charge balanced.
Compounds:
- H(+) (MNXM1; mnx:PROTON), H, charge 1, SMILES [H+]
- dihydrogeranylgeranyl bacteriopheophytin (MNXM726830; metacycM:CPD-9099), C55H71N4O6, charge -1, SMILES CCC1/C2=C/C3=C(C)C4=C(N3)/C(=C3\N=C(/C=C5\N/C(=C\C(=N2)C1C)C(C(C)=O)=C5C)[C@@H](C)[C@@H]3CCC(=O)OC/C=C(\C)CCC[C@H](C)CC/C=C(\C)CCC=C(C)C)[C-](C(=O)OC)C4=O
- NADPH (MNXM738702; chebi:57783), C21H26N7O17P3, charge -4, SMILES NC(=O)C1=CN([C@@H]2O[C@H](COP(=O)([O-])OP(=O)([O-])OC[C@H]3O[C@@H](N4C=NC5=C4N=CN=C5N)[C@H](OP(=O)([O-])[O-])[C@@H]3O)[C@@H](O)[C@H]2O)C=CC1
- NADP(+) (MNXM5; chebi:58349), C21H25N7O17P3, charge -3, SMILES NC(=O)C1=CC=C[N+]([C@@H]2O[C@H](COP(=O)([O-])OP(=O)([O-])OC[C@H]3O[C@@H](N4C=NC5=C4N=CN=C5N)[C@H](OP(=O)([O-])[O-])[C@@H]3O)[C@@H](O)[C@H]2O)=C1
- tetrahydrogeranylgeranyl bacteriopheophytin (MNXM727935; metacycM:CPD-9100), C55H73N4O6, charge -1, SMILES CCC1/C2=C/C3=C(C)C4=C(N3)/C(=C3\N=C(/C=C5\N/C(=C\C(=N2)C1C)C(C(C)=O)=C5C)[C@@H](C)[C@@H]3CCC(=O)OC/C=C(\C)CCC[C@H](C)CCC[C@H](C)CCC=C(C)C)[C-](C(=O)OC)C4=O

The same reaction in each source database:
- MetaCyc RXN-8795: tetrahydrogeranylgeranyl bacteriopheophytin + NADP+ <= dihydrogeranylgeranyl bacteriopheophytin + NADPH + H+
